One subsystem of Szappanos2011_GeneticInteractionNetwork_YeastMetabolism (BioModels MODEL1107190000), a genome-scale metabolic model of Saccharomyces cerevisiae: 18 reactions and 21 genes.

reaction | equation | compartment | EC | gene rule | PMID
acetyl CoA synthetase | Acetate + ATP + CoA → Acetyl CoA + AMP + Diphosphate | peroxisome | 6.2.1.1 | ACS1 [YAL054C] | -
alcohol dehydrogenase reverse rxn acetaldehyde ethanol mitochondrial | Acetaldehyde + H + Nicotinamide adenine dinucleotide reduced → Ethanol + NAD+ | mitochondria | 1.1.1.1 | ADH3 [YMR083W] | -
aldehyde dehydrogenase acetylaldehyde NAD mitochondrial | Acetaldehyde + H2O + NAD+ → Acetate + 2 H + Nicotinamide adenine dinucleotide reduced | mitochondria | 1.2.1.3 | ALD4 [YOR374W] | -
acetyl CoA synthetase | Acetate + ATP + CoA → Acetyl CoA + AMP + Diphosphate | mitochondria | 6.2.1.1 | ACS1 [YAL054C] | -
acetyl CoA hydrolase mitochondrial irreversible | Acetyl CoA + H2O → Acetate + CoA + H | mitochondria | 3.1.2.1 | ACH1 [YBL015W] | -
homocitrate synthase | Acetyl CoA + 2 Oxoglutarate + H2O → CoA + H + 2 Hydroxybutane 1 2 4 tricarboxylate | mitochondria | 4.1.3.21 | - | -
aldehyde dehydrogenase acetylaldehyde NADP mitochondrial | Acetaldehyde + H2O + NADP+ → Acetate + 2 H + Nicotinamide adenine dinucleotide phosphate reduced | mitochondria | 1.2.1.4 | ALD5 [YER073W] or ALD4 [YOR374W] | -
D lactate dehydrogenase mitochondrial | 2 Ferricytochrome c + D Lactate → 2 Ferrocytochrome c + Pyruvate | mitochondria | 1.1.2.4 | (CYC1 [YJR048W] and DLD2 [YDL178W]) or (CYC7 [YEL039C] and DLD2 [YDL178W]) | -
formaldehyde dehydrogenase | Formaldehyde + Reduced glutathione + NAD+ ⇌ S Formylglutathione + H + Nicotinamide adenine dinucleotide reduced | cytosol | 1.2.1.1 | SFA1 [YDL168W] | -
homocitrate synthase | Acetyl CoA + 2 Oxoglutarate + H2O → CoA + H + 2 Hydroxybutane 1 2 4 tricarboxylate | nucleus | 4.1.3.21 | LYS21 [YDL131W] or LYS20 [YDL182W] | -
L Lactate dehydrogenase cytosolicmitochondrial | L Lactate [cytosol] + 2 Ferricytochrome c [mitochondria] → Pyruvate [cytosol] + 2 Ferrocytochrome c [mitochondria] | several | 1.1.2.3 | (CYB2 [YML054C] and CYC7 [YEL039C]) or (CYB2 [YML054C] and CYC1 [YJR048W]) | -
pyruvate decarboxylase | H + Pyruvate → Acetaldehyde + CO2 | cytosol | 4.1.1.1 | PDC6 [YGR087C] or PDC5 [YLR134W] or PDC1 [YLR044C] | -
alcohol dehydrogenase reverse rxn acetaldehyde ethanol | Acetaldehyde + H + Nicotinamide adenine dinucleotide reduced → Ethanol + NAD+ | cytosol | 1.1.1.1 | ADH1 [YOL086C] or ADH4 [YGL256W] or ADH5 [YBR145W] | -
alcohol dehydrogenase forward rxn ethanol acetaldehyde | Ethanol + NAD+ → Acetaldehyde + H + Nicotinamide adenine dinucleotide reduced | cytosol | 1.1.1.1 | ADH2 [YMR303C] | -
alcohol dehydrogenase ethanol | Ethanol + NAD+ ⇌ Acetaldehyde + H + Nicotinamide adenine dinucleotide reduced | cytosol | 1.1.1.1 | SFA1 [YDL168W] | -
aldehyde dehydrogenase acetaldehyde NADP | Acetaldehyde + H2O + NADP+ → Acetate + 2 H + Nicotinamide adenine dinucleotide phosphate reduced | cytosol | 1.2.1.4 | ALD6 [YPL061W] | -
acetyl CoA synthetase | Acetate + ATP + CoA → Acetyl CoA + AMP + Diphosphate | cytosol | 6.2.1.1 | ACS2 [YLR153C] | -
pyruvate decarboxylase acetoin forming | Acetaldehyde + H + Pyruvate → R Acetoin + CO2 | cytosol | 4.1.1.1 | PDC1 [YLR044C] or PDC6 [YGR087C] or PDC5 [YLR134W] | -

Genes: ACH1, ACS2, ACS1, ADH2, ADH1, ADH4, ADH5, ADH3, SFA1, ALD4, ALD6, ALD5, CYC1, DLD2, CYC7, LYS21, LYS20, CYB2, PDC6, PDC5, PDC1

Subsystem: Pyruvate Metabolism